CPD-17746 (cpd37126) in ModelSEED biochemistry

formula C60H99N9O19PR2S, charge 1; SMILES *[NH2+][C@@H](COP(=O)([O-])OCC(C)(C)[C@@H](O)C(=O)NCCC(=O)NCCSC(=O)[C@@H](NC(=O)[C@@H](NC(=O)[C@@H]1C[C@@H](O)CN1C(=O)[C@@H](NC(=O)C(CCC[NH3+])NC(=O)CCCCCCC/C=C\C/C=C\CCCCC)[C@@H](C)O)[C@@H](O)Cc1ccc(O)cc1)[C@@H](C)O)C(*)=O

Synonyms: a lineolate-L-ornithine-L-threonine-trans-hydroxy-L-proline-3-hydroxy-L-homotyrosine-L-threonyl-ACP; a lineolate-L-ornithine-L-threonine-trans-hydroxy-L-proline-3-hydroxy-L-homotyrosine-L-threonyl-[acp]

MetaCyc CPD-17746

Formed in:
- ATP + L-Threonine + CPD-17744 <=> ADP + Phosphate + H+ + CPD-17746 (rxn48505)
Consumed in:
- ATP + 3-hydroxy-4-methyl-L-proline + CPD-17746 <=> ADP + Phosphate + H+ + CPD-17750 (rxn47205)